MNXR140278: lupanine 17-hydroxylase (cytochrome c)

Reaction: 2 H(+) (MNXM1) + 2 a reduced c-type cytochrome (MNXM731959) + 17-hydroxylupanine (MNXM737258) = 2 an oxidized c-type cytochrome (MNXM230) + lupanine (MNXM733439) + H2O (WATER)
Mass and charge balanced.
Compounds:
- H(+) (MNXM1; mnx:PROTON), H, charge 1, SMILES [H+]
- a reduced c-type cytochrome (MNXM731959; metacycM:Cytochromes-C-Reduced), C34H32FeN4O4S2*2, charge -2, SMILES [*]SC(C)C1=C(C)C2=CC3=C(C(C)S[*])C(C)=C4C=C5C(C)=C(CCC(=O)[O-])C6=[N+]5[Fe-2]5(N7C(=CC1=[N+]25)C(C)=C(CCC(=O)[O-])C7=C6)N43
- 17-hydroxylupanine (MNXM737258; metacycM:CPD-13928), C15H25N2O2, charge 1, SMILES O=C1CCCC2C3CC(CN12)C1CCCC[NH+]1C3O
- an oxidized c-type cytochrome (MNXM230; metacycM:Cytochromes-C-Oxidized), C34H32FeN4O4S2*2, charge -1, SMILES [*]SC(C)C1=C(C)C2=CC3=C(C(C)S[*])C(C)=C4C=C5C(C)=C(CCC(=O)[O-])C6=[N+]5[Fe-]5(N7C(=CC1=[N+]25)C(C)=C(CCC(=O)[O-])C7=C6)N43
- lupanine (MNXM733439; metacycM:CPD-8917), C15H25N2O, charge 1, SMILES O=C1CCCC2C3CC(CN12)C1CCCC[NH+]1C3
- H2O (WATER; mnx:WATER), H2O, charge 0, SMILES [H]O[H]
EC numbers: 1.17.2.2 (lupanine 17-hydroxylase (cytochrome c))

The same reaction in each source database:
- MetaCyc RXN-12887: lupanine + 2 an oxidized c-type cytochrome + H2O => 17-hydroxylupanine + 2 a reduced c-type cytochrome + 2 H+
